Organism: Homo sapiens
EC: 2.5.1.59
General function: Involved in CAAX-protein geranylgeranyltransferase acti
Specific function: Catalyzes the transfer of a geranyl-geranyl moiety from geranyl-geranyl pyrophosphate to a cysteine at the fourth position from the C-terminus of proteins having the C-terminal sequence Cys-aliphatic-aliphatic-X. Acts on the Rac1, Rac2, Rap1A and Rap1B proteins. The beta subunit is responsible for peptide-binding.
Domains: Prenyltrans (PF00432)

Reactions
Geranylgeranyl-PP+protein-cysteine = S-geranylgeranyl-protein + Pyrophosphate (experimental data)

Associated metabolites
Pravastatin; Geranylgeranyl-PP; Pyrophosphate

Gene Ontology
Biological process: response to cytokine stimulus; protein geranylgeranylation; positive regulation of cell cycle; positive regulation of cell proliferation
Cellular component: CAAX-protein geranylgeranyltransferase complex
Function: catalytic activity
Molecular function: drug binding; peptide binding; isoprenoid binding; metal ion binding; CAAX-protein geranylgeranyltransferase activity; zinc ion binding

References
PMID 15372022, PMID 8106351

Protein: Geranylgeranyl transferase type-1 subunit beta (gene PGGT1B, UniProt P53609, HMDBP01822, locus 5q22.3); also called GGTase-I-beta, Geranylgeranyl transferase type I subunit beta, Type I protein geranyl-geranyltransferase subunit beta